a 2'-deoxycytidine in DNA (cpd42140) in ModelSEED biochemistry

Consumed in:
- S-Adenosyl-L-methionine + a 2'-deoxycytidine in DNA <=> S-Adenosyl-homocysteine + H+ + a 5-methyl-2'-deoxycytidine in DNA (rxn48852)
- S-Adenosyl-L-methionine + a 2'-deoxycytidine in DNA <=> S-Adenosyl-homocysteine + H+ + an N(4)-methyl-2'-deoxycytidine in DNA (rxn49100)
- H2O + ATP + S-Adenosyl-L-methionine + a 2'-deoxycytidine in DNA <=> ADP + Phosphate + S-Adenosyl-homocysteine + 2 H+ + a 5-methyl-2'-deoxycytidine in DNA (rxn56638)